GDF11
Organism: Homo sapiens
Identifier: O95390
Protein name: Growth/differentiation factor 11

Regulation collected from pathway and interaction resources:
ACVR2B (Activin receptor type-2B) acts on GDF11 [HINT, HPRD, PhosphoPoint; PMID 21054789, 33961781, 16845371]
FST (Follistatin) inhibits GDF11 [HINT, SIGNOR; PMID 28257634, 24627466]
E2F4 (Transcription factor E2F4) regulates transcription of GDF11 [HTRIdb; PMID 17531812]

Intercellular roles and location: extracellular, intracellular, ligand, secreted
SignaLink pathways: TGF